DMTF1: innate immunity interactions
Curated in InnateDB. Organism: Homo sapiens.

- DMTF1 interacts with EGR1 (physical association; DMTF1 dna). chromatin immunoprecipitation array, monocyte, peripheral blood, PMID 19374776